Integrin family cell surface interactions
Source: NCI Pathway Interaction Database, through Pathway Commons. Organism: Homo sapiens.
Genes (26): ITGA1, ITGA10, ITGA11, ITGA2, ITGA2B, ITGA3, ITGA4, ITGA5, ITGA6, ITGA7, ITGA8, ITGA9, ITGAD, ITGAE, ITGAL, ITGAM, ITGAV, ITGAX, ITGB1, ITGB2, ITGB3, ITGB4, ITGB5, ITGB6, ITGB7, ITGB8
The pairs below are inferred automatically from reactions and complexes. Any citations are for those, not for the pair itself.

Binary relations derived from the pathway's reactions:
- Found in complexes with one another: ITGA1, ITGB1 [PMID 8387021, 12297042, 14681455, 15592458, 19693543].
- Found in complexes with one another: ITGA10, ITGB1 [PMID 9685391, 12297042, 14681455, 19693543].
- Found in complexes with one another: ITGA11, ITGB1 [PMID 10464311, 12297042, 14681455, 19693543].
- Found in complexes with one another: ITGA2, ITGB1 [PMID 3546305, 8387021, 9281592, 10397731, 12297042, 14681455 and 1 more].
- Found in complexes with one another: ITGA3, ITGB1 [PMID 3546305, 9360995, 10811835, 11358957, 12297042, 14681455 and 2 more].
- Found in complexes with one another: ITGA5, ITGB1 [PMID 3546305, 9914169, 10684262, 12297042, 12682293, 12902636 and 3 more].
- Found in complexes with one another: ITGA6, ITGB1 [PMID 2649503, 11884516, 12297042, 12826661, 14681455, 19693543].
- Found in complexes with one another: ITGA7, ITGB1 [PMID 10459022, 11884516, 12297042, 12941630, 14681455, 19693543].
- Found in complexes with one another: ITGA8, ITGB1 [PMID 7559467, 12297042, 14681455, 19693543].
- Found in complexes with one another: ITGA9, ITGB1 [PMID 8798654, 9565552, 10209034, 10944520, 11882657, 12297042 and 5 more].
- Found in complexes with one another: ITGAV, ITGB1 [PMID 2138612, 7532190, 12297042, 14681455, 19693543].
- Found in complexes with one another: ITGAV, ITGB3 [PMID 2478219, 7532190, 7691831, 8798654, 9256478, 10037797 and 17 more].
- Found in complexes with one another: ITGAV, ITGB5 [PMID 1694173, 10537314, 11162558, 11287419, 11435317, 12297042 and 3 more].
- Found in complexes with one another: ITGAV, ITGB6 [PMID 8798654, 11821050, 12297042, 14681455, 16005200, 19693543 and 1 more].
- Found in complexes with one another: ITGAV, ITGB8 [PMID 11970960, 12297042, 14681455, 19693543, 30061598].
- Found in complexes with one another: ITGAD, ITGB2 [PMID 12297042, 14681455, 19693543].
- Found in complexes with one another: ITGAL, ITGB2 [PMID 12297042, 14681455, 19693543].
- Found in complexes with one another: ITGAM, ITGB2 [PMID 8871662, 12297042, 14681455, 19693543].
- Found in complexes with one another: ITGAX, ITGB2 [PMID 12297042, 14681455, 19693543].
- Found in complexes with one another: ITGA6, ITGB4 [PMID 2649503, 7556090, 10671376, 10711425, 10811835, 11684709 and 4 more].
- Found in complexes with one another: ITGA2B, ITGB3 [PMID 8132607, 8663236, 9030514, 9169439, 10429193, 10684262 and 5 more].
- Found in complexes with one another: ITGA4, ITGB7 [PMID 12297042, 14681455, 19693543, 22232704].
- Found in complexes with one another: ITGAE, ITGB7 [PMID 10837471, 12297042, 14681455, 19693543].